DDX21
Organism: Homo sapiens

Complexes listed under this subunit:
1. DDX21 x5 [PDB; PDB:6l5m, PDB:6l5n]